# PRPF3 mutation
KEGG variant 9129v1, Homo sapiens
Type: Loss of function
Gene: PRPF3  U4/U6 small nuclear ribonucleoprotein Prp3 isoform 1

Variations
* mutations; OmimVar: 607301

Networks
* Spliceosome (nt06547)

Diseases
* Retinitis pigmentosa (H00527)

References
* Gonzalez-Santos JM et al. Mutation in the splicing factor Hprp3p linked to retinitis pigmentosa impairs interactions within the U4/U6 snRNP complex. Hum Mol Genet 17:225-39 (2008) PMID:17932117
